Organism: Homo sapiens
Source: CORUM
Cell line: 293T cells
Purification: coimmunoprecipitation; far western blotting
Reference: PMID 31631010

Subunits (2):
- GOLGA7 (golgin A7): Golgin subfamily A member 7
- ZDHHC5 (zDHHC palmitoyltransferase 5): Palmitoyltransferase ZDHHC5

Complex: GOLGA7-ZDHHC5 complex
Functions: plasma membrane; acyltransferase activity; protein acylation
